Reaction: diphosphate + Dodecanoyl-ACP + AMP = ATP + dodecanoate + ACP
Not balanced or not checked.
Compounds:
- diphosphate (MNXM11; chebi:33019), HO7P2, charge -3, SMILES [H]OP(=O)([O-])OP(=O)([O-])[O-]
- Dodecanoyl-ACP (MNXM726235; seedM:cpd11468)
- AMP (MNXM728294; chebi:456215), C10H12N5O7P, charge -2, SMILES NC1=NC=NC2=C1N=CN2[C@@H]1O[C@H](COP(=O)([O-])[O-])[C@@H](O)[C@H]1O
- ATP (MNXM3; chebi:30616), C10H12N5O13P3, charge -4, SMILES NC1=NC=NC2=C1N=CN2[C@@H]1O[C@H](COP(=O)([O-])OP(=O)([O-])OP(=O)([O-])[O-])[C@@H](O)[C@H]1O
- dodecanoate (MNXM402; chebi:18262), C12H23O2, charge -1, SMILES CCCCCCCCCCCC(=O)[O-]
- ACP (MNXM740696; seedM:cpd11493)

The same reaction in each source database:
- ModelSEED: ATP + ddca + ACP = PPi + AMP + H+ + Dodecanoyl-ACP

Names: laurate-[acyl-carrier-protein] ligase; RXN-13264.c; acyl-[acyl-carrier-protein] synthetase (n-C12:0); long-chain-fatty-acid--[acyl-carrier-protein] ligase
EC numbers: 6.2.1.20 (long-chain-fatty-acid--[acyl-carrier-protein] ligase)
Source identifiers: ModelSEED rxn08020
MetaNetX MNXR151219
